Organism: Methylobacterium sp. (strain 4-46)

Sub-pathway: L-homocysteine from S-adenosyl-L-homocysteine
Step 1 of 1: Adenosylhomocysteinase, gene ahcY (M446_0499), UniProt B0UM37, EC 3.13.2.1
  S-adenosyl-L-homocysteine + H2O = L-homocysteine + adenosine [RHEA:21708]
  Cofactors: NAD(+)
  Location: Cytoplasm
  Function: May play a key role in the regulation of the intracellular concentration of adenosylhomocysteine.
  Evidence for the pathway: by sequence model

Pathway: L-homocysteine biosynthesis (amino-acid biosynthesis) in Methylobacterium sp. (strain 4-46).
